Pathway: menaquinone biosynthesis
Organism: Mycobacterium sp. (strain KMS)

Class: Quinol/quinone metabolism

Member: 2-succinyl-5-enolpyruvyl-6-hydroxy-3-cyclohexene-1-carboxylate synthase, gene menD (Mkms_0765), UniProt A1UAX3, EC 2.2.1.9
  isochorismate + 2-oxoglutarate + H(+) = 5-enolpyruvoyl-6-hydroxy-2-succinyl-cyclohex-3-ene-1-carboxylate + CO2 [RHEA:25593]
  Cofactors: Mg(2+), Mn(2+), thiamine diphosphate
  Function: Catalyzes the thiamine diphosphate-dependent decarboxylation of 2-oxoglutarate and the subsequent addition of the resulting succinic semialdehyde-thiamine pyrophosphate anion to isochorismate to yield 2-succinyl-5-enolpyruvyl-6-hydroxy-3-cyclohexene-1-carboxylate (SEPHCHC).
  Evidence for the pathway: by sequence model

Sub-pathway: menaquinol from 1,4-dihydroxy-2-naphthoate
Step 2 of 2: Demethylmenaquinone methyltransferase, gene menG (Mkms_0777), UniProt A1UAY5, EC 2.1.1.163
  a 2-demethylmenaquinol + S-adenosyl-L-methionine = a menaquinol + S-adenosyl-L-homocysteine + H(+) [RHEA:42640]
  Function: Methyltransferase required for the conversion of demethylmenaquinol (DMKH2) to menaquinol (MKH2).
  Evidence for the pathway: by sequence model
